STN1 (SGD:S000002489)
GO-CAM causal activity model. Organism: Saccharomyces cerevisiae S288C.

Annotated activities:
- STN1 acts in telomere capping [PMID 15132993]
- STN1 acts occurs in replication fork; part of regulation of DNA replication [PMID 41091836]
- MEC1 acts occurs in replication fork; part of regulation of DNA replication [PMID 41091836]
- STN1 acts in positive regulation of double-strand break repair via nonhomologous end joining [PMID 40675158]
- STN1 acts in negative regulation of telomere maintenance via telomerase [PMID 17947422]
- STN1 has single-stranded telomeric DNA binding [PMID 17293872]
- STN1 has translation elongation factor binding [PMID 31006804]
Other statements:
- STN1 (part of CST complex) [PMID 9042864]